phosphomethylpyrimidine synthase
Rhea reaction RHEA:24840 (part 2 of 2)

- Methanococcus vannielii (strain ATCC 35089 / DSM 1224 / JCM 13029 / OCM 148 / SB): thiC, Phosphomethylpyrimidine synthase (A6URG5; by sequence model)
- Methanocorpusculum labreanum (strain ATCC 43576 / DSM 4855 / Z): thiC, Phosphomethylpyrimidine synthase (A2SU66; by sequence model)
- Methanoculleus marisnigri (strain ATCC 35101 / DSM 1498 / JR1): thiC, Phosphomethylpyrimidine synthase (A3CVT7; by sequence model)
- Methanopyrus kandleri (strain AV19 / DSM 6324 / JCM 9639 / NBRC 100938): thiC, Phosphomethylpyrimidine synthase (Q8TZ33; by sequence model)
- Methanoregula boonei (strain DSM 21154 / JCM 14090 / 6A8): thiC, Phosphomethylpyrimidine synthase (A7I8Q1; by sequence model)
- Methanosarcina acetivorans (strain ATCC 35395 / DSM 2834 / JCM 12185 / C2A): thiC2, Phosphomethylpyrimidine synthase 2 (Q8TI28; by sequence model); thiC1, Phosphomethylpyrimidine synthase 1 (Q8TPW4; by sequence model)
- Methanosarcina barkeri (strain Fusaro / DSM 804): thiC2, Phosphomethylpyrimidine synthase 2 (Q46AN2; by sequence model); thiC1, Phosphomethylpyrimidine synthase 1 (Q46EW5; by sequence model)
- Methanosarcina mazei (strain ATCC BAA-159 / DSM 3647 / Goe1 / Go1 / JCM 11833 / OCM 88) (Methanosarcina frisia): thiC2, Phosphomethylpyrimidine synthase 2 (Q8PY39; by sequence model); thiC1, Phosphomethylpyrimidine synthase 1 (Q8Q0F4; by sequence model)
- Methanosphaera stadtmanae (strain ATCC 43021 / DSM 3091 / JCM 11832 / MCB-3): thiC2, Phosphomethylpyrimidine synthase 2 (Q2NHG6; by sequence model); thiC1, Phosphomethylpyrimidine synthase 1 (Q2NHI8; by sequence model)
- Methanosphaerula palustris (strain ATCC BAA-1556 / DSM 19958 / E1-9c): thiC, Phosphomethylpyrimidine synthase (B8GKY4; by sequence model)
- Methanospirillum hungatei JF-1 (strain ATCC 27890 / DSM 864 / NBRC 100397 / JF-1): thiC, Phosphomethylpyrimidine synthase (Q2FQY7; by sequence model)
- Methanothermobacter thermautotrophicus (strain ATCC 29096 / DSM 1053 / JCM 10044 / NBRC 100330 / Delta H) (Methanobacterium thermoautotrophicum): thiC1, Phosphomethylpyrimidine synthase 1 (O27586; by sequence model); thiC2, Phosphomethylpyrimidine synthase 2 (O27617; by sequence model)
- Methylibium petroleiphilum (strain ATCC BAA-1232 / LMG 22953 / PM1): thiC, Phosphomethylpyrimidine synthase (A2SG83; by sequence model)
- Methylococcus capsulatus (strain ATCC 33009 / NCIMB 11132 / Bath): thiC, Phosphomethylpyrimidine synthase (Q603T9; by sequence model)
- Microcystis aeruginosa (strain NIES-843 / IAM M-2473): thiC, Phosphomethylpyrimidine synthase (B0JSK4; by sequence model)
- Moorella thermoacetica (strain ATCC 39073 / JCM 9320): thiC, Phosphomethylpyrimidine synthase (Q2RIM5; by sequence model)
- Mycobacterium avium (strain 104): thiC, Phosphomethylpyrimidine synthase (A0QLS0; by sequence model)
- Mycobacterium bovis (strain ATCC BAA-935 / AF2122/97): thiC, Phosphomethylpyrimidine synthase (P66912; by sequence model)
- Mycobacterium bovis (strain BCG / Pasteur 1173P2): thiC, Phosphomethylpyrimidine synthase (A1KFP5; by sequence model)
- Mycobacterium bovis (strain BCG / Tokyo 172 / ATCC 35737 / TMC 1019): thiC, Phosphomethylpyrimidine synthase (C1AK99; by sequence model)
- Mycobacterium leprae (strain Br4923): thiC, Phosphomethylpyrimidine synthase (B8ZU90; by sequence model)
- Mycobacterium leprae (strain TN): thiC, Phosphomethylpyrimidine synthase (Q9ZBL0; by sequence model)
- Mycobacterium marinum (strain ATCC BAA-535 / M): thiC, Phosphomethylpyrimidine synthase (B2HQM5; by sequence model)
- Mycobacterium tuberculosis (strain ATCC 25177 / H37Ra): thiC, Phosphomethylpyrimidine synthase (A5TZE9; by sequence model)
- Mycobacterium tuberculosis (strain ATCC 25618 / H37Rv): thiC, Phosphomethylpyrimidine synthase (P9WG79; by sequence model)
- Mycobacterium tuberculosis (strain CDC 1551 / Oshkosh): thiC, Phosphomethylpyrimidine synthase (P9WG78; by sequence model)
- Mycobacterium ulcerans (strain Agy99): thiC, Phosphomethylpyrimidine synthase (A0PTS1; by sequence model)
- Mycobacteroides abscessus (strain ATCC 19977 / DSM 44196 / CCUG 20993 / CIP 104536 / JCM 13569 / NCTC 13031 / TMC 1543 / L948) (Mycobacterium abscessus): thiC, Phosphomethylpyrimidine synthase (B1MIP8; by sequence model)
- Mycolicibacterium paratuberculosis (strain ATCC BAA-968 / K-10) (Mycobacterium paratuberculosis): thiC, Phosphomethylpyrimidine synthase (P61426; by sequence model)
- Myxococcus xanthus (strain DK1622): thiC, Phosphomethylpyrimidine synthase (Q1D4L3; by sequence model)
- Natronomonas pharaonis (strain ATCC 35678 / DSM 2160 / CIP 103997 / JCM 8858 / NBRC 14720 / NCIMB 2260 / Gabara) (Halobacterium pharaonis): thiC, Phosphomethylpyrimidine synthase (Q3IRP7; by sequence model)
- Nautilia profundicola (strain ATCC BAA-1463 / DSM 18972 / AmH): thiC, Phosphomethylpyrimidine synthase (B9L811; by sequence model)
- Neisseria gonorrhoeae (strain ATCC 700825 / FA 1090): thiC, Phosphomethylpyrimidine synthase (Q5F588; by sequence model)
- Neisseria meningitidis serogroup A / serotype 4A (strain DSM 15465 / Z2491): thiC, Phosphomethylpyrimidine synthase (Q9JWF3; by sequence model)
- Neisseria meningitidis serogroup B (strain ATCC BAA-335 / MC58): thiC, Phosphomethylpyrimidine synthase (Q9JXI0; by sequence model)
- Neisseria meningitidis serogroup C (strain 053442): thiC, Phosphomethylpyrimidine synthase (A9M0A4; by sequence model)
- Neisseria meningitidis serogroup C / serotype 2a (strain ATCC 700532 / DSM 15464 / FAM18): thiC, Phosphomethylpyrimidine synthase (A1KWC0; by sequence model)
- Nitratiruptor sp. (strain SB155-2): thiC, Phosphomethylpyrimidine synthase (A6Q2K1; by sequence model)
- Nitrobacter hamburgensis (strain DSM 10229 / NCIMB 13809 / X14): thiC, Phosphomethylpyrimidine synthase (Q1QJD3; by sequence model)
- Nitrobacter winogradskyi (strain ATCC 25391 / DSM 10237 / CIP 104748 / NCIMB 11846 / Nb-255): thiC, Phosphomethylpyrimidine synthase (Q3SPS0; by sequence model)
- Nitrosococcus oceani (strain ATCC 19707 / BCRC 17464 / JCM 30415 / NCIMB 11848 / C-107): thiC, Phosphomethylpyrimidine synthase (Q3J7C1; by sequence model)
- Nitrosomonas europaea (strain ATCC 19718 / CIP 103999 / KCTC 2705 / NBRC 14298): thiC, Phosphomethylpyrimidine synthase (Q82Y50; by sequence model)
- Nitrosomonas eutropha (strain DSM 101675 / C91 / Nm57): thiC, Phosphomethylpyrimidine synthase (Q0AJI9; by sequence model)
- Nitrosospira multiformis (strain ATCC 25196 / NCIMB 11849 / C 71): thiC, Phosphomethylpyrimidine synthase (Q2Y6P4; by sequence model)
- Nocardia farcinica (strain IFM 10152): thiC, Phosphomethylpyrimidine synthase (Q5YNS3; by sequence model)
- Nostoc punctiforme (strain ATCC 29133 / PCC 73102): thiC, Phosphomethylpyrimidine synthase (B2J323; by sequence model)
- Nostoc sp. (strain PCC 7120 / SAG 25.82 / UTEX 2576): thiC, Phosphomethylpyrimidine synthase (Q8YY69; by sequence model)
- Novosphingobium aromaticivorans (strain ATCC 700278 / DSM 12444 / CCUG 56034 / CIP 105152 / NBRC 16084 / F199): thiC, Phosphomethylpyrimidine synthase (Q2G7A9; by sequence model)
- Paraburkholderia phymatum (strain DSM 17167 / CIP 108236 / LMG 21445 / STM815) (Burkholderia phymatum): thiC, Phosphomethylpyrimidine synthase (B2JJF7; by sequence model)
- Paraburkholderia phytofirmans (strain DSM 17436 / LMG 22146 / PsJN) (Burkholderia phytofirmans): thiC, Phosphomethylpyrimidine synthase (B2SXY6; by sequence model)
- Paraburkholderia xenovorans (strain LB400): thiC, Phosphomethylpyrimidine synthase (Q13WN4; by sequence model)
- Paracidovorax citrulli (strain AAC00-1) (Acidovorax citrulli): thiC, Phosphomethylpyrimidine synthase (A1TKD9; by sequence model)
- Paracoccus denitrificans (strain Pd 1222): thiC, Phosphomethylpyrimidine synthase (A1B684; by sequence model)
- Paramagnetospirillum magneticum (strain ATCC 700264 / AMB-1) (Magnetospirillum magneticum): thiC, Phosphomethylpyrimidine synthase (Q2WAV0; by sequence model)
- Parasynechococcus marenigrum (strain WH8102): thiC, Phosphomethylpyrimidine synthase (Q7U9W2; by sequence model)
- Parvibaculum lavamentivorans (strain DS-1 / DSM 13023 / NCIMB 13966): thiC, Phosphomethylpyrimidine synthase (A7HV30; by sequence model)
- Pectobacterium atrosepticum (strain SCRI 1043 / ATCC BAA-672) (Erwinia carotovora subsp. atroseptica): thiC, Phosphomethylpyrimidine synthase (Q6DAM0; by sequence model)
- Pelodictyon phaeoclathratiforme (strain DSM 5477 / BU-1): thiC, Phosphomethylpyrimidine synthase (B4SBF6; by sequence model)
- Pelotomaculum thermopropionicum (strain DSM 13744 / JCM 10971 / SI): thiC, Phosphomethylpyrimidine synthase (A5D4K5; by sequence model)
- Photobacterium profundum (strain SS9): thiC, Phosphomethylpyrimidine synthase (Q6LVY0; by sequence model)
- Photorhabdus laumondii subsp. laumondii (strain DSM 15139 / CIP 105565 / TT01) (Photorhabdus luminescens subsp. laumondii): thiC, Phosphomethylpyrimidine synthase (Q7N963; by sequence model)
- Picosynechococcus sp. (strain ATCC 27264 / PCC 7002 / PR-6) (Agmenellum quadruplicatum): thiC, Phosphomethylpyrimidine synthase (B1XIG4; by sequence model)
- Polaromonas naphthalenivorans (strain CJ2): thiC, Phosphomethylpyrimidine synthase (A1VI67; by sequence model)
- Polaromonas sp. (strain JS666 / ATCC BAA-500): thiC, Phosphomethylpyrimidine synthase (Q12HI8; by sequence model)
- Porphyromonas gingivalis (strain ATCC 33277 / DSM 20709 / CIP 103683 / JCM 12257 / NCTC 11834 / 2561): thiC, Phosphomethylpyrimidine synthase (B2RH34; by sequence model)
- Porphyromonas gingivalis (strain ATCC BAA-308 / W83): thiC, Phosphomethylpyrimidine synthase (Q7MT71; by sequence model)
- Prochlorococcus marinus (strain AS9601): thiC, Phosphomethylpyrimidine synthase (A2BTJ3; by sequence model)
- Prochlorococcus marinus (strain MIT 9211): thiC, Phosphomethylpyrimidine synthase (A9BD54; by sequence model)
- Prochlorococcus marinus (strain MIT 9215): thiC, Phosphomethylpyrimidine synthase (A8G7B7; by sequence model)
- Prochlorococcus marinus (strain MIT 9301): thiC, Phosphomethylpyrimidine synthase (A3PFA2; by sequence model)
- Prochlorococcus marinus (strain MIT 9303): thiC, Phosphomethylpyrimidine synthase (A2C642; by sequence model)
- Prochlorococcus marinus (strain MIT 9312): thiC, Phosphomethylpyrimidine synthase (Q318D0; by sequence model)
- Prochlorococcus marinus (strain MIT 9313): thiC, Phosphomethylpyrimidine synthase (Q7V906; by sequence model)
- Prochlorococcus marinus (strain MIT 9515): thiC, Phosphomethylpyrimidine synthase (A2BYZ5; by sequence model)
- Prochlorococcus marinus (strain NATL1A): thiC, Phosphomethylpyrimidine synthase (A2C559; by sequence model)
- Prochlorococcus marinus (strain NATL2A): thiC, Phosphomethylpyrimidine synthase (Q46IK0; by sequence model)
- Prochlorococcus marinus (strain SARG / CCMP1375 / SS120): thiC, Phosphomethylpyrimidine synthase (Q7V9Q8; by sequence model)
- Prochlorococcus marinus subsp. pastoris (strain CCMP1986 / NIES-2087 / MED4): thiC, Phosphomethylpyrimidine synthase (Q7UZP7; by sequence model)
- Prosthecochloris aestuarii (strain DSM 271 / SK 413): thiC, Phosphomethylpyrimidine synthase (B4S9A9; by sequence model)
- Pseudoalteromonas translucida (strain TAC 125): thiC, Phosphomethylpyrimidine synthase (Q3IFN9; by sequence model)
- Pseudomonas aeruginosa (strain ATCC 15692 / DSM 22644 / CIP 104116 / JCM 14847 / LMG 12228 / 1C / PRS 101 / PAO1): thiC, Phosphomethylpyrimidine synthase (Q9HUJ2; by sequence model)
- Pseudomonas aeruginosa (strain LESB58): thiC, Phosphomethylpyrimidine synthase (B7V362; by sequence model)
- Pseudomonas aeruginosa (strain UCBPP-PA14): thiC, Phosphomethylpyrimidine synthase (Q02F45; by sequence model)
- Pseudomonas entomophila (strain DSM 28517 / CCUG 61470 / CECT 7985 / L48): thiC, Phosphomethylpyrimidine synthase (Q1I419; by sequence model)
- Pseudomonas fluorescens (strain ATCC BAA-477 / NRRL B-23932 / Pf-5): thiC, Phosphomethylpyrimidine synthase (Q4KJA1; by sequence model)
- Pseudomonas fluorescens (strain Pf0-1): thiC, Phosphomethylpyrimidine synthase (Q3KJ20; by sequence model)
- Pseudomonas paraeruginosa (strain DSM 24068 / PA7) (Pseudomonas aeruginosa (strain PA7)): thiC, Phosphomethylpyrimidine synthase (A6VD86; by sequence model)
- Pseudomonas putida (strain ATCC 47054 / DSM 6125 / CFBP 8728 / NCIMB 11950 / KT2440): thiC, Phosphomethylpyrimidine synthase (Q88DA5; by sequence model)
- Pseudomonas putida (strain ATCC 700007 / DSM 6899 / JCM 31910 / BCRC 17059 / LMG 24140 / F1): thiC, Phosphomethylpyrimidine synthase (A5W9V8; by sequence model)
- Pseudomonas putida (strain GB-1): thiC, Phosphomethylpyrimidine synthase (B0KL24; by sequence model)
- Pseudomonas putida (strain W619): thiC, Phosphomethylpyrimidine synthase (B1JAG3; by sequence model)
- Pseudomonas savastanoi pv. phaseolicola (strain 1448A / Race 6) (Pseudomonas syringae pv. phaseolicola (strain 1448A / Race 6)): thiC, Phosphomethylpyrimidine synthase (Q48P32; by sequence model)
- Pseudomonas syringae pv. syringae (strain B728a): thiC, Phosphomethylpyrimidine synthase (Q4ZZ08; by sequence model)
- Pseudomonas syringae pv. tomato (strain ATCC BAA-871 / DC3000): thiC, Phosphomethylpyrimidine synthase (Q87VG1; by sequence model)
- Pseudothermotoga lettingae (strain ATCC BAA-301 / DSM 14385 / NBRC 107922 / TMO) (Thermotoga lettingae): thiC, Phosphomethylpyrimidine synthase (A8F821; by sequence model)
- Psychrobacter arcticus (strain DSM 17307 / VKM B-2377 / 273-4): thiC, Phosphomethylpyrimidine synthase (Q4FVJ8; by sequence model)
- Psychrobacter cryohalolentis (strain ATCC BAA-1226 / DSM 17306 / VKM B-2378 / K5): thiC, Phosphomethylpyrimidine synthase (Q1QEM6; by sequence model)
- Pyrobaculum aerophilum (strain ATCC 51768 / DSM 7523 / JCM 9630 / CIP 104966 / NBRC 100827 / IM2): thiC, Phosphomethylpyrimidine synthase (Q8ZZC0; by sequence model)
- Pyrococcus abyssi (strain GE5 / Orsay): thiC, Phosphomethylpyrimidine synthase (Q9V0X8; by sequence model)
- Pyrococcus furiosus (strain ATCC 43587 / DSM 3638 / JCM 8422 / Vc1): thiC, Phosphomethylpyrimidine synthase (Q8U0Q4; by sequence model)
- Ralstonia nicotianae (strain ATCC BAA-1114 / GMI1000) (Ralstonia solanacearum): thiC, Phosphomethylpyrimidine synthase (Q8Y368; by sequence model)
- Rhizobium etli (strain ATCC 51251 / DSM 11541 / JCM 21823 / NBRC 15573 / CFN 42): thiC, Phosphomethylpyrimidine synthase (Q2K206; by sequence model)
- Rhizobium meliloti (strain 1021) (Ensifer meliloti) (Sinorhizobium meliloti): thiC, Phosphomethylpyrimidine synthase (Q92TI9; by sequence model)
- Rhizobium rhizogenes (strain K84 / ATCC BAA-868) (Agrobacterium radiobacter): thiC, Phosphomethylpyrimidine synthase (B9JMY1; by sequence model)
- Rhizorhabdus wittichii (strain DSM 6014 / CCUG 31198 / JCM 15750 / NBRC 105917 / EY 4224 / RW1) (Sphingomonas wittichii): thiC, Phosphomethylpyrimidine synthase (A5VB82; by sequence model)
- Rhodopirellula baltica (strain DSM 10527 / NCIMB 13988 / SH1): thiC, Phosphomethylpyrimidine synthase (Q7UP26; by sequence model)
- Rhodopseudomonas palustris (strain ATCC BAA-98 / CGA009): thiC, Phosphomethylpyrimidine synthase (P61427; by sequence model)
- Rhodopseudomonas palustris (strain BisA53): thiC, Phosphomethylpyrimidine synthase (Q07PX1; by sequence model)
- Rhodopseudomonas palustris (strain BisB18): thiC, Phosphomethylpyrimidine synthase (Q216H0; by sequence model)
- Rhodopseudomonas palustris (strain BisB5): thiC, Phosphomethylpyrimidine synthase (Q133T3; by sequence model)
- Rhodopseudomonas palustris (strain HaA2): thiC, Phosphomethylpyrimidine synthase (Q2IYP8; by sequence model)
- Rhodopseudomonas palustris (strain TIE-1): thiC, Phosphomethylpyrimidine synthase (B3QFS9; by sequence model)
- Rhodospirillum rubrum (strain ATCC 11170 / ATH 1.1.1 / DSM 467 / LMG 4362 / NCIMB 8255 / S1): thiC, Phosphomethylpyrimidine synthase (Q2RST7; by sequence model)
- Rippkaea orientalis (strain PCC 8801 / RF-1) (Cyanothece sp. (strain PCC 8801)): thiC, Phosphomethylpyrimidine synthase (B7K508; by sequence model)
- Ruegeria sp. (strain TM1040) (Silicibacter sp.): thiC, Phosphomethylpyrimidine synthase (Q1GEY0; by sequence model)
- Ruthia magnifica subsp. Calyptogena magnifica: thiC, Phosphomethylpyrimidine synthase (A1AW65; by sequence model)
- Saccharolobus islandicus (strain L.S.2.15 / Lassen #1) (Sulfolobus islandicus): thiC, Phosphomethylpyrimidine synthase (C3MMC3; by sequence model)
- Saccharolobus islandicus (strain M.14.25 / Kamchatka #1) (Sulfolobus islandicus): thiC, Phosphomethylpyrimidine synthase (C3MX60; by sequence model)
- Saccharolobus islandicus (strain M.16.27) (Sulfolobus islandicus): thiC, Phosphomethylpyrimidine synthase (C3N4K5; by sequence model)
- Saccharolobus islandicus (strain M.16.4 / Kamchatka #3) (Sulfolobus islandicus): thiC, Phosphomethylpyrimidine synthase (C4KG47; by sequence model)
- Saccharolobus solfataricus (strain ATCC 35092 / DSM 1617 / JCM 11322 / P2) (Sulfolobus solfataricus): thiC2, Phosphomethylpyrimidine synthase 2 (Q97X14; by sequence model); thiC1, Phosphomethylpyrimidine synthase 1 (Q97YJ8; by sequence model)
- Saccharophagus degradans (strain 2-40 / ATCC 43961 / DSM 17024): thiC, Phosphomethylpyrimidine synthase (Q21NU6; by sequence model)
- Salmonella agona (strain SL483): thiC, Phosphomethylpyrimidine synthase (B5F1H7; by sequence model)
- Salmonella arizonae (strain ATCC BAA-731 / CDC346-86 / RSK2980): thiC, Phosphomethylpyrimidine synthase (A9MHD6; by sequence model)
- Salmonella choleraesuis (strain SC-B67): thiC, Phosphomethylpyrimidine synthase (Q57H61; by sequence model)
- Salmonella dublin (strain CT_02021853): thiC, Phosphomethylpyrimidine synthase (B5FQK9; by sequence model)
- Salmonella enteritidis PT4 (strain P125109): thiC, Phosphomethylpyrimidine synthase (B5QYE9; by sequence model)
- Salmonella gallinarum (strain 287/91 / NCTC 13346): thiC, Phosphomethylpyrimidine synthase (B5RFJ0; by sequence model)
- Salmonella heidelberg (strain SL476): thiC, Phosphomethylpyrimidine synthase (B4TCT3; by sequence model)
- Salmonella newport (strain SL254): thiC, Phosphomethylpyrimidine synthase (B4T0Z6; by sequence model)
- Salmonella paratyphi A (strain AKU_12601): thiC, Phosphomethylpyrimidine synthase (B5BJR3; by sequence model)
- Salmonella paratyphi A (strain ATCC 9150 / SARB42): thiC, Phosphomethylpyrimidine synthase (Q5PKA6; by sequence model)
- Salmonella paratyphi B (strain ATCC BAA-1250 / SPB7): thiC, Phosphomethylpyrimidine synthase (A9N0K6; by sequence model)
- Salmonella paratyphi C (strain RKS4594): thiC, Phosphomethylpyrimidine synthase (C0Q2S6; by sequence model)
- Salmonella schwarzengrund (strain CVM19633): thiC, Phosphomethylpyrimidine synthase (B4TQK4; by sequence model)
- Salmonella typhi: thiC, Phosphomethylpyrimidine synthase (Q8Z326; by sequence model)
- Shewanella amazonensis (strain ATCC BAA-1098 / SB2B): thiC, Phosphomethylpyrimidine synthase (A1S6Q9; by sequence model)
- Shewanella denitrificans (strain OS217 / ATCC BAA-1090 / DSM 15013): thiC, Phosphomethylpyrimidine synthase (Q12NC2; by sequence model)
- Shewanella halifaxensis (strain HAW-EB4): thiC, Phosphomethylpyrimidine synthase (B0TRP7; by sequence model)
- Shewanella loihica (strain ATCC BAA-1088 / PV-4): thiC, Phosphomethylpyrimidine synthase (A3QER4; by sequence model)
- Shewanella oneidensis (strain ATCC 700550 / JCM 31522 / CIP 106686 / LMG 19005 / NCIMB 14063 / MR-1): thiC, Phosphomethylpyrimidine synthase (Q8EED7; by sequence model)
- Shewanella pealeana (strain ATCC 700345 / ANG-SQ1): thiC, Phosphomethylpyrimidine synthase (A8H566; by sequence model)
- Shewanella putrefaciens (strain CN-32 / ATCC BAA-453): thiC, Phosphomethylpyrimidine synthase (A4Y6R2; by sequence model)
- Shewanella sediminis (strain HAW-EB3): thiC, Phosphomethylpyrimidine synthase (A8FUU9; by sequence model)
- Shewanella woodyi (strain ATCC 51908 / MS32): thiC, Phosphomethylpyrimidine synthase (B1KHI4; by sequence model)
- Shigella boydii serotype 18 (strain CDC 3083-94 / BS512): thiC, Phosphomethylpyrimidine synthase (B2TWI1; by sequence model)
- Shigella boydii serotype 4 (strain Sb227): thiC, Phosphomethylpyrimidine synthase (Q31U03; by sequence model)
- Shigella dysenteriae serotype 1 (strain Sd197): thiC, Phosphomethylpyrimidine synthase (Q32AG7; by sequence model)
- Shigella flexneri: thiC, Phosphomethylpyrimidine synthase (Q83PB8; by sequence model)
- Shigella flexneri serotype 5b (strain 8401): thiC, Phosphomethylpyrimidine synthase (Q0SY06; by sequence model)
- Shigella sonnei (strain Ss046): thiC, Phosphomethylpyrimidine synthase (Q3YUZ0; by sequence model)
- Solibacter usitatus (strain Ellin6076): thiC, Phosphomethylpyrimidine synthase (Q028Z8; by sequence model)
- Sphingopyxis alaskensis (strain DSM 13593 / LMG 18877 / RB2256) (Sphingomonas alaskensis): thiC, Phosphomethylpyrimidine synthase (Q1GQJ3; by sequence model)
- Stenotrophomonas maltophilia (strain K279a): thiC, Phosphomethylpyrimidine synthase (B2FT70; by sequence model)
- Stenotrophomonas maltophilia (strain R551-3): thiC, Phosphomethylpyrimidine synthase (B4SI60; by sequence model)
- Streptomyces avermitilis (strain ATCC 31267 / DSM 46492 / JCM 5070 / NBRC 14893 / NCIMB 12804 / NRRL 8165 / MA-4680): thiC, Phosphomethylpyrimidine synthase (Q82FI7; by sequence model)
- Streptomyces coelicolor (strain ATCC BAA-471 / A3(2) / M145): thiC, Phosphomethylpyrimidine synthase (Q9X9U0; by sequence model)
- Streptomyces griseus subsp. griseus (strain JCM 4626 / CBS 651.72 / NBRC 13350 / KCC S-0626 / ISP 5235): thiC, Phosphomethylpyrimidine synthase (B1VPA3; by sequence model)
- Stutzerimonas stutzeri (strain A1501) (Pseudomonas stutzeri): thiC, Phosphomethylpyrimidine synthase (A4VR38; by sequence model)
- Sulfolobus acidocaldarius (strain ATCC 33909 / DSM 639 / JCM 8929 / NBRC 15157 / NCIMB 11770): thiC, Phosphomethylpyrimidine synthase (Q4JCB9; by sequence model)
- Sulfurimonas denitrificans (strain ATCC 33889 / DSM 1251) (Thiomicrospira denitrificans (strain ATCC 33889 / DSM 1251)): thiC, Phosphomethylpyrimidine synthase (Q30QG8; by sequence model)
- Sulfurisphaera tokodaii (strain DSM 16993 / JCM 10545 / NBRC 100140 / 7) (Sulfolobus tokodaii): thiC, Phosphomethylpyrimidine synthase (Q96ZH0; by sequence model)
- Synechococcus elongatus (strain ATCC 33912 / PCC 7942 / FACHB-805) (Anacystis nidulans R2): thiC, Phosphomethylpyrimidine synthase (Q31P93; by sequence model)
- Synechococcus sp. (strain ATCC 27144 / PCC 6301 / SAUG 1402/1) (Anacystis nidulans): thiC, Phosphomethylpyrimidine synthase (Q5N4X6; by sequence model)
- Synechococcus sp. (strain CC9311): thiC, Phosphomethylpyrimidine synthase (Q0IDV6; by sequence model)
- Synechococcus sp. (strain CC9605): thiC, Phosphomethylpyrimidine synthase (Q3AND3; by sequence model)
- Synechococcus sp. (strain CC9902): thiC, Phosphomethylpyrimidine synthase (Q3B0I6; by sequence model)
- Synechococcus sp. (strain JA-2-3B'a(2-13)) (Cyanobacteria bacterium Yellowstone B-Prime): thiC, Phosphomethylpyrimidine synthase (Q2JPK6; by sequence model)
- Synechococcus sp. (strain JA-3-3Ab) (Cyanobacteria bacterium Yellowstone A-Prime): thiC, Phosphomethylpyrimidine synthase (Q2JY68; by sequence model)
- Synechococcus sp. (strain RCC307): thiC, Phosphomethylpyrimidine synthase (A5GQ73; by sequence model)
- Synechococcus sp. (strain WH7803): thiC, Phosphomethylpyrimidine synthase (A5GI51; by sequence model)
- Synechocystis sp. (strain ATCC 27184 / PCC 6803 / Kazusa): thiC, Phosphomethylpyrimidine synthase (Q55894; by sequence model)
- Syntrophomonas wolfei subsp. wolfei (strain DSM 2245B / Goettingen): thiC, Phosphomethylpyrimidine synthase (Q0AZ84; by sequence model)
- Syntrophotalea carbinolica (strain DSM 2380 / NBRC 103641 / GraBd1) (Pelobacter carbinolicus): thiC2, Phosphomethylpyrimidine synthase 2 (Q3A2D2; by sequence model); thiC1, Phosphomethylpyrimidine synthase 1 (Q3A7P7; by sequence model)
- Syntrophus aciditrophicus (strain SB): thiC, Phosphomethylpyrimidine synthase (Q2LSU0; by sequence model)
- Teredinibacter turnerae (strain ATCC 39867 / T7901): thiC, Phosphomethylpyrimidine synthase (C5BTK7; by sequence model)
- Thermoanaerobacter pseudethanolicus (strain ATCC 33223 / 39E) (Clostridium thermohydrosulfuricum): thiC, Phosphomethylpyrimidine synthase (B0KD66; by sequence model)
- Thermoanaerobacter sp. (strain X514): thiC, Phosphomethylpyrimidine synthase (B0K5Z9; by sequence model)
- Thermococcus gammatolerans (strain DSM 15229 / JCM 11827 / EJ3): thiC, Phosphomethylpyrimidine synthase (C5A6A9; by sequence model)
- Thermococcus kodakarensis (strain ATCC BAA-918 / JCM 12380 / KOD1) (Pyrococcus kodakaraensis (strain KOD1)): thiC, Phosphomethylpyrimidine synthase (Q5JD26; by sequence model)
- Thermodesulfovibrio yellowstonii (strain ATCC 51303 / DSM 11347 / YP87): thiC, Phosphomethylpyrimidine synthase (B5YJ75; by sequence model)
- Thermosynechococcus vestitus (strain NIES-2133 / IAM M-273 / BP-1): thiC, Phosphomethylpyrimidine synthase (Q8DLZ2; by sequence model)
- Thermotoga maritima (strain ATCC 43589 / DSM 3109 / JCM 10099 / NBRC 100826 / MSB8): thiC, Phosphomethylpyrimidine synthase (Q9WZP5; by sequence model)
- Thermotoga neapolitana (strain ATCC 49049 / DSM 4359 / NBRC 107923 / NS-E): thiC, Phosphomethylpyrimidine synthase (B9KAI3; by sequence model)
- Thermotoga petrophila (strain ATCC BAA-488 / DSM 13995 / JCM 10881 / RKU-1): thiC, Phosphomethylpyrimidine synthase (A5IIZ7; by sequence model)
- Thermotoga sp. (strain RQ2): thiC, Phosphomethylpyrimidine synthase (B1LCP2; by sequence model)
- Thermus thermophilus (strain ATCC 27634 / DSM 579 / HB8): thiC, Phosphomethylpyrimidine synthase (Q5SKG5; by sequence model)
- Thermus thermophilus (strain ATCC BAA-163 / DSM 7039 / HB27): thiC, Phosphomethylpyrimidine synthase (Q72KP6; by sequence model)
- Thiobacillus denitrificans (strain ATCC 25259 / T1): thiC, Phosphomethylpyrimidine synthase (Q3SFG3; by sequence model)
- Trichodesmium erythraeum (strain IMS101): thiC, Phosphomethylpyrimidine synthase (Q111Z9; by sequence model)
- Trichormus variabilis (strain ATCC 29413 / PCC 7937) (Anabaena variabilis): thiC, Phosphomethylpyrimidine synthase (Q3MGA3; by sequence model)
- Variovorax paradoxus (strain S110): thiC, Phosphomethylpyrimidine synthase (C5CM74; by sequence model)
- Vesicomyosocius okutanii subsp. Calyptogena okutanii (strain HA): thiC, Phosphomethylpyrimidine synthase (A5CX15; by sequence model)
- Vibrio atlanticus (strain LGP32) (Vibrio splendidus (strain Mel32)): thiC, Phosphomethylpyrimidine synthase (B7VMV7; by sequence model)
- Vibrio campbellii (strain ATCC BAA-1116): thiC, Phosphomethylpyrimidine synthase (A7N141; by sequence model)
- Vibrio cholerae serotype O1 (strain ATCC 39315 / El Tor Inaba N16961): thiC, Phosphomethylpyrimidine synthase (Q9KVS8; by sequence model)
- Vibrio cholerae serotype O1 (strain ATCC 39541 / Classical Ogawa 395 / O395): thiC, Phosphomethylpyrimidine synthase (A5F4D2; by sequence model)
- Vibrio cholerae serotype O1 (strain M66-2): thiC, Phosphomethylpyrimidine synthase (C3LPQ3; by sequence model)
- Vibrio parahaemolyticus serotype O3:K6 (strain RIMD 2210633): thiC, Phosphomethylpyrimidine synthase (Q87KF0; by sequence model)
- Vibrio vulnificus (strain CMCP6): thiC, Phosphomethylpyrimidine synthase (Q8DDL4; by sequence model)
- Vibrio vulnificus (strain YJ016): thiC, Phosphomethylpyrimidine synthase (Q7MGM3; by sequence model)
- Wigglesworthia glossinidia brevipalpis: thiC, Phosphomethylpyrimidine synthase (Q8D247; by sequence model)
- Wolinella succinogenes (strain ATCC 29543 / DSM 1740 / CCUG 13145 / JCM 31913 / LMG 7466 / NCTC 11488 / FDC 602W) (Vibrio succinogenes): thiC, Phosphomethylpyrimidine synthase (Q7M818; by sequence model)
- Xanthomonas campestris pv. campestris (strain 8004): thiC, Phosphomethylpyrimidine synthase (Q4UYF2; by sequence model)
- Xanthomonas campestris pv. campestris (strain ATCC 33913 / DSM 3586 / NCPPB 528 / LMG 568 / P 25): thiC, Phosphomethylpyrimidine synthase (Q8P5L9; by sequence model)
- Xanthomonas campestris pv. campestris (strain B100): thiC, Phosphomethylpyrimidine synthase (B0RP37; by sequence model)
- Xanthomonas citri pv. citri (strain 306): thiC, Phosphomethylpyrimidine synthase (Q8PH13; by sequence model)
- Xanthomonas euvesicatoria pv. vesicatoria (strain 85-10) (Xanthomonas campestris pv. vesicatoria): thiC, Phosphomethylpyrimidine synthase (Q3BPK7; by sequence model)
- Xanthomonas oryzae pv. oryzae (strain KACC10331 / KXO85): thiC, Phosphomethylpyrimidine synthase (Q5H4C0; by sequence model)
- Xanthomonas oryzae pv. oryzae (strain MAFF 311018): thiC, Phosphomethylpyrimidine synthase (Q2P755; by sequence model)
- Xanthomonas oryzae pv. oryzae (strain PXO99A): thiC, Phosphomethylpyrimidine synthase (B2SNG3; by sequence model)
- Xylella fastidiosa (strain 9a5c): thiC, Phosphomethylpyrimidine synthase (Q9PC93; by sequence model)
- Xylella fastidiosa (strain Temecula1 / ATCC 700964): thiC, Phosphomethylpyrimidine synthase (Q87CY6; by sequence model)
- Yersinia pestis: thiC, Phosphomethylpyrimidine synthase (Q8ZAQ2; by sequence model)
- Yersinia pseudotuberculosis serotype I (strain IP32953): thiC, Phosphomethylpyrimidine synthase (Q66FP5; by sequence model)
- Zymomonas mobilis subsp. mobilis (strain ATCC 31821 / ZM4 / CP4): thiC, Phosphomethylpyrimidine synthase (Q5NR58; by sequence model)

Literature: PMID:15326535, PMID:18686975, PMID:19113839, PMID:20886485, PMID:18953358, PMID:16849799
